Automatic matches of the figure's words to Homo sapiens gene names (unchecked): BCL2, BAX, DIABLO, CASP3, CASP9, FADD, PSAP

Caption: Proposed signaling pathways of PS1-induced apoptosis. Data produced in this study support the hypothesis that PS1 could induce apoptosis through two pathways, γ-secretase-dependent and γ-secretase-independent pathways. In the γ-secretase-dependent pathway, PS1 first catalyzes the turnover of c-FLIP, leading to the activation of caspase-8, which in turn activates tBid, resulting in Bax translocation and the release of cytochrome c and Smac/DIABLO. PS1-induced apoptosis through this pathway can be inhibited by γ-secretase inhibitor. In the γ-secretase-independent pathway, PS1 stimulates PSAP-Bax complex formation and subsequent mitochondrial dysfunction. Activated caspase-8 may directly activate caspase-3 and -7, leading to apoptosis. However, the finding that knockdown of Bax almost completely blocked PS1-induced apoptosis indicates that the contribution of this direct pathway is negligible.
Paper: Cellular FLICE-like Inhibitory Protein (c-FLIP) and PS1-associated Protein (PSAP) Mediate Presenilin 1-induced γ-Secretase-dependent and -independent Apoptosis, Respectively. Linlin Zeng, et al. J Biol Chem. 2015 Jul 24;290(30):18269-18280. PMC4513088, FIGURE 8
Pathway figure: Proposed signaling pathways of PS1-induced apoptosis
